MNXR113558: (+)-larreatricin:oxygen 3'-hydroxylase

Reaction: Reduced acceptor (MNXM1102419) + O2 (MNXM735438) + (+)-larreatricin (MNXM97135) = (+)-3'-Hydroxylarreatricin (MNXM741702) + Acceptor (MNXM8975) + H2O (WATER)
Not balanced or not checked.
EC numbers: 1.14.99.47 ((+)-larreatricin hydroxylase)

The same reaction in each source database:
- KEGG R10193 ((+)-larreatricin:oxygen 3'-hydroxylase): (+)-Larreatricin + Oxygen + Reduced acceptor <=> (+)-3'-Hydroxylarreatricin + Acceptor + H2O
